Arachidonic acid metabolism in Kluyveromyces marxianus
Subsystem of Kluyveromyces_marxianus-GEM, a genome-scale metabolic model of Kluyveromyces marxianus. It holds 6 reactions and 4 genes.

reaction | equation | compartment | EC | gene rule | PMID
(5Z,13E)-(15S)-9alpha,11alpha,15-trihydroxyprosta-5,13-dienoate:NADP+ 9-oxidoreductase; | NADP(+) + prostaglandin F2alpha => H+ + NADPH + prostaglandin E2 | cytoplasm | 1.1.1.184, 1.1.1.189 | SOU1 | -
(5Z,13E)-(15S)-9alpha,11alpha,15-trihydroxyprosta-5,13-dienoate:NADP+ 9-oxidoreductase; | NADP(+) + prostaglandin F2alpha => H+ + NADPH + prostaglandin E2 | mitochondrion | 1.1.1.184, 1.1.1.189 | SOU1 | -
(7E,9E,11Z,14Z)-(5S,6S)-5,6-Epoxyicosa-7,9,11,14-tetraenoate hydrolase | H2O + leukotriene A4 <=> leukotriene B4 | cytoplasm | 3.3.2.6 | KLMA_80149 | -
(7E,9E,11Z,14Z)-(5S,6S)-5,6-Epoxyicosa-7,9,11,14-tetraenoate hydrolase | H2O + leukotriene A4 <=> leukotriene B4 | mitochondrion | 3.3.2.6 | KLMA_80149 | -
Glutathione: 15-HPETE oxidoreductase | 15(S)-HPETE + 2 glutathione => (15S)-15-hydroxy-5,8,11-cis-13-trans-eicosatetraenoate + glutathione disulfide + H2O | cytoplasm | 1.11.1.9 | GPX2 or HYR1 | -
Glutathione: 5-HPETE oxidoreductase | 5(S)-HPETE + 2 glutathione => 5(S)-HETE + glutathione disulfide + H2O | cytoplasm | 1.11.1.9 | GPX2 or HYR1 | -